Coenzyme F0 biosynthesis in Mycobacterium tuberculosis (strain ATCC 25618 / H37Rv)

Class: Cofactor biosynthesis

Member: FO synthase, gene fbiC (Rv1173), UniProt P9WP77, EC 4.3.1.32, 2.5.1.147
  5-amino-6-(D-ribitylamino)uracil + L-tyrosine + S-adenosyl-L-methionine = 5-amino-5-(4-hydroxybenzyl)-6-(D-ribitylimino)-5,6-dihydrouracil + 2-iminoacetate + 5'-deoxyadenosine + L-methionine + H(+) [RHEA:55200]
  5-amino-5-(4-hydroxybenzyl)-6-(D-ribitylimino)-5,6-dihydrouracil + S-adenosyl-L-methionine = 7,8-didemethyl-8-hydroxy-5-deazariboflavin + 5'-deoxyadenosine + L-methionine + NH4(+) + H(+) [RHEA:55204]
  Cofactors: [4Fe-4S] cluster
  Function: Catalyzes the radical-mediated synthesis of 7,8-didemethyl-8-hydroxy-5-deazariboflavin (FO) from 5-amino-6-(D-ribitylamino)uracil and L-tyrosine.
